Selenomethionine
Canis lupus lupus, Comparative Toxicogenomics Database, MeSH D012645

Interactions in context:
- Selenomethionine inhibits the reaction [ochratoxin A results in increased expression of ACTA2 mRNA] (PMID 34676619)
- Selenomethionine inhibits the reaction [ochratoxin A results in increased expression of ACTA2 protein] (PMID 34676619)
- Selenomethionine inhibits the reaction [ochratoxin A results in increased expression of and results in increased cleavage of CASP1 protein] (PMID 34676619)
- Selenomethionine inhibits the reaction [ochratoxin A results in increased expression of GSDMD mRNA] (PMID 34676619)
- Selenomethionine inhibits the reaction [ochratoxin A results in increased expression of GSDMD protein] (PMID 34676619)
- Selenomethionine inhibits the reaction [ochratoxin A results in increased expression of and results in increased cleavage of IL18 protein] (PMID 34676619)
- Selenomethionine inhibits the reaction [ochratoxin A results in increased expression of IL18 mRNA] (PMID 34676619)
- Selenomethionine inhibits the reaction [ochratoxin A results in increased expression of and results in increased cleavage of IL1B protein] (PMID 34676619)
- Selenomethionine inhibits the reaction [ochratoxin A results in increased expression of IL1B mRNA] (PMID 34676619)
- Selenomethionine inhibits the reaction [ochratoxin A results in increased expression of NLRP3 mRNA] (PMID 34676619)
- Selenomethionine inhibits the reaction [ochratoxin A results in increased expression of NLRP3 protein] (PMID 34676619)
- Selenomethionine inhibits the reaction [ochratoxin A results in increased expression of PYCARD mRNA] (PMID 34676619)
- Selenomethionine inhibits the reaction [ochratoxin A results in increased expression of PYCARD protein] (PMID 34676619)
- Selenomethionine inhibits the reaction [ochratoxin A results in increased expression of TGFB1 mRNA] (PMID 34676619)
- Selenomethionine inhibits the reaction [ochratoxin A results in increased expression of TGFB1 protein] (PMID 34676619)
- Selenomethionine inhibits the reaction [ochratoxin A results in increased expression of VIM mRNA] (PMID 34676619)
- Selenomethionine inhibits the reaction [ochratoxin A results in increased expression of VIM protein] (PMID 34676619)

Effects on cell and tissue processes:
- Selenomethionine inhibits the reaction [ochratoxin A results in decreased cellular metabolic process], in Madin Darby Canine Kidney Cells (PMID 34676619)
- Selenomethionine inhibits the reaction [ochratoxin A results in increased lactate dehydrogenase activity], in Madin Darby Canine Kidney Cells (PMID 34676619)
- Selenomethionine inhibits the reaction [[ochratoxin A affects reactive oxygen species metabolic process] which results in increased abundance of Reactive Oxygen Species], in Madin Darby Canine Kidney Cells (PMID 34676619)
